VPS69 (SGD:S000006291)
Organism: Saccharomyces cerevisiae S288C
Type: Gene Ontology causal activity model

Annotated activities:
- VPS69 has no recorded molecular function [no data found: GO_REF:0000015]
- VPS69 acts in protein targeting to vacuole [high throughput mutant phenotypic: PMID 12134085]
Other statements:
- VPS69 has no recorded location [no data found: GO_REF:0000015]